Pathway: UDP-N-acetyl-alpha-D-glucosamine biosynthesis
Organism: Bacillus licheniformis (strain ATCC 14580 / DSM 13 / JCM 2505 / CCUG 7422 / NBRC 12200 / NCIMB 9375 / NCTC 10341 / NRRL NRS-1264 / Gibson 46)

Class: Nucleotide-sugar biosynthesis

Sub-pathway: N-acetyl-alpha-D-glucosamine 1-phosphate from alpha-D-glucosamine 6-phosphate (route II)
Step 2 of 2: Bifunctional protein GlmU, gene glmU (BLi00063), UniProt Q65PH1, EC 2.7.7.23, 2.3.1.157
  alpha-D-glucosamine 1-phosphate + acetyl-CoA = N-acetyl-alpha-D-glucosamine 1-phosphate + CoA + H(+) [RHEA:13725]
  N-acetyl-alpha-D-glucosamine 1-phosphate + UTP + H(+) = UDP-N-acetyl-alpha-D-glucosamine + diphosphate [RHEA:13509]
  Cofactors: Mg(2+)
  Location: Cytoplasm
  Function: Catalyzes the last two sequential reactions in the de novo biosynthetic pathway for UDP-N-acetylglucosamine (UDP-GlcNAc). The C-terminal domain catalyzes the transfer of acetyl group from acetyl coenzyme A to glucosamine-1-phosphate (GlcN-1-P) to produce N-acetylglucosamine-1-phosphate (GlcNAc-1-P), which is converted into UDP-GlcNAc by the transfer of uridine 5-monophosphate (from uridine 5-triphosphate), a reaction catalyzed by the N-terminal domain.
  Evidence for the pathway: by sequence model

Sub-pathway: UDP-N-acetyl-alpha-D-glucosamine from N-acetyl-alpha-D-glucosamine 1-phosphate
Step 1 of 1: Bifunctional protein GlmU, gene glmU (BLi00063), UniProt Q65PH1, EC 2.7.7.23, 2.3.1.157
  alpha-D-glucosamine 1-phosphate + acetyl-CoA = N-acetyl-alpha-D-glucosamine 1-phosphate + CoA + H(+) [RHEA:13725]
  N-acetyl-alpha-D-glucosamine 1-phosphate + UTP + H(+) = UDP-N-acetyl-alpha-D-glucosamine + diphosphate [RHEA:13509]
  Cofactors: Mg(2+)
  Location: Cytoplasm
  Function: Catalyzes the last two sequential reactions in the de novo biosynthetic pathway for UDP-N-acetylglucosamine (UDP-GlcNAc). The C-terminal domain catalyzes the transfer of acetyl group from acetyl coenzyme A to glucosamine-1-phosphate (GlcN-1-P) to produce N-acetylglucosamine-1-phosphate (GlcNAc-1-P), which is converted into UDP-GlcNAc by the transfer of uridine 5-monophosphate (from uridine 5-triphosphate), a reaction catalyzed by the N-terminal domain.
  Evidence for the pathway: by sequence model
